Vitamin B6 metabolism in Clostridium luticellarii
Subsystem of Scott2024 - Genome-scale metabolic model of Clostridium luticellarii (BioModels MODEL2411260001), a genome-scale metabolic model of Clostridium luticellarii. It holds 2 reactions and 1 gene.
The model assigns no subsystems; reactions are grouped by the KEGG pathway of their KEGG reaction, so a group may be only a fragment of its pathway.

reaction | equation | compartment | EC | gene rule | PMID
4-Hydroxy-L-threonine synthase | H2O + O-Phospho-4-hydroxy-L-threonine => 4-Hydroxy-L-threonine + Phosphate | cytosol | 4.2.3.1 | CLJU_RS16355 [PRR82054.1] | -
Pyridoxine kinase | ATP + Pyridoxine => ADP + H+ + Pyridoxine 5'-phosphate | cytosol | 2.7.1.35 | - | -